PPP2CB: pathway-derived functional interactions
Reactome functional interaction network. Organism: Homo sapiens.

- PPP2CB acts on [activation] RPS6KB1.
- PPP2CB acts on [catalysis] RAF1.
- PPP2CB inhibits (-) and is acted on by [catalysis, inhibition] SRC.
- PPP2CB is acted on by [catalysis, same complex] CSNK1A1, CSNK1D, CSNK1E, CSNK1G2, CSNK1G3, GSK3B.
- PPP2CB is acted on by [catalysis] MKNK1, PTPN11.
- PPP2CB is acted on by [expression control] BCL11A, CTCF.
- PPP2CB is functionally linked, without direction, to [same complex, shared input] APC, APC2, AXIN1, BTRC, CTNNB1, FBXW11, GRB2, PPP2R1A, SPRY2, TBL1X, TBL1XR1, TBL1Y.
- PPP2CB is functionally linked, without direction, to [same reaction, shared input] PPP2CA.
- PPP2CB is functionally linked, without direction, to [same reaction] PPP2R2A, TGFBR1, TGFBR2.
- PPP2CB is functionally linked, without direction, to [shared input] CBL.
- PPP2CB is inhibited by (-) [inhibition] AKT1, AKT2, AKT3, YWHAB, YWHAG, YWHAQ.